PD-1 pathway inhibitors: The next generation of immunotherapy for advanced melanoma
PD-1 pathway inhibitors: The next generation of immunotherapy for advanced melanoma. Jason J. Luke, et al. Oncotarget. 2015 Feb;6(6):3479-3492. PMC4414130, F1

Naïve T cells are primed by antigens presented by APCs in the context of MHC (signal 1), as well as co-stimulatory binding of CD28 to B7 (CD80/86) (signal 2). T cells upregulate CTLA-4 shortly after activation. Ligation of CTLA-4 with CD80 or CD86 limits T-cell activation and proliferation. Activated T cells traffic to the periphery and encounter tumor antigens at the tumor site. PD-1 is upregulated on T cells after prolonged activation; binding to PD-1 ligands (PD-L1 or PD-L2) expressed by tumor or other immune cells, including macrophages and dendritic cells, causes T-cell activation and dampens an ongoing antitumor immune response.
